Regulon: SmtB regulon
Species: Desulfovibrio salexigens DSM 2638
Database: RegPrecise 3
Biological process: Heavy metal resistance
Regulator family: ArsR
Regulator locus tag: Desal_1113
Regulog: SmtB - Desulfovibrionales
Regulator type: Transcription factor
Regulation mode: repressor
Size: 2 genes in 1 operons
Method: comparative genomics reconstruction; positions are relative to the first gene's start codon

Regulated operons:
Operon smtB-Desal_1112
  Site: TATATGAACAGTTGTTCATATA at -42 (score 6.7)
  smtB (Desal_1113): Transcriptional regulator, ArsR family
  Desal_1112: permease, putative
